Pathway: D-ribose degradation
Organism: Paracidovorax citrulli (strain AAC00-1) (Acidovorax citrulli)

Class: Carbohydrate metabolism

Sub-pathway: D-ribose 5-phosphate from beta-D-ribopyranose
Step 1 of 2: D-ribose pyranase, gene rbsD (Aave_4201), UniProt A1TUV3, EC 5.4.99.62
  beta-D-ribopyranose = beta-D-ribofuranose [RHEA:25432]
  Location: Cytoplasm
  Evidence for the pathway: by sequence model
